# taurine dehydrogenase
EC 1.4.99.2
Class: Oxidoreductases > Acting on the CH-NH2 group of donors > With unknown physiological acceptors
Systematic name: taurine:acceptor oxidoreductase (deaminating)
Also called: taurine:(acceptor) oxidoreductase (deaminating)

Reaction:
  taurine + H2O + acceptor = 2-sulfoacetaldehyde + NH3 + reduced acceptor

Reactions in KEGG:
  Taurine + H2O + Acceptor <=> Sulfoacetaldehyde + Ammonia + Reduced acceptor (R07167)

Substrates:
  taurine; H2O; acceptor

Products:
  2-sulfoacetaldehyde; NH3; reduced acceptor

History:
  EC 1.4.99.2 created 1976

References:
  Kondo H et al. Purification and some properties of taurine dehydrogenase from a bacterium. J Biochem (Tokyo) 73:1269-78 (1973) PMID:4724302
